3-keto-C14-CoA (cpd16781) in ModelSEED biochemistry

Formed in:
- H+ + Malonyl-CoA + Lauroyl-CoA <=> CoA + CO2 + 3-keto-C14-CoA (rxn12900)
- NAD + 3-hydroxy-C14-CoA <=> NADH + H+ + 3-keto-C14-CoA (rxn12967)
Consumed in:
- NADPH + H+ + 3-keto-C14-CoA <=> NADP + 3-hydroxy-C14-CoA (rxn12999)
- O2 + CoA + 3-keto-C14-CoA <=> H2O + Acetyl-CoA + Lauroyl-CoA (rxn13052)